Curated chemical-gene interactions, Comparative Toxicogenomics Database
Organism: Rattus norvegicus

The compound binds to protein:
- Htr1b (PMID 11888550)

Interactions in context:
- the compound binds to and results in decreased activity of ADRA1A protein (PMID 16545797)
- the compound inhibits the reaction [Serotonin results in increased palmitoylation of GNAI1 protein] (PMID 9732414)
- the compound inhibits the reaction [Serotonin results in increased palmitoylation of GNAO1 protein] (PMID 9732414)
- the compound inhibits the reaction [Serotonin results in increased palmitoylation of GNAQ protein] (PMID 9732414)
- the compound inhibits the reaction [Serotonin results in increased palmitoylation of GNAS protein] (PMID 9732414)
- the compound binds to and results in decreased activity of HTR1A protein (PMID 2207497)

Effects on cell and tissue processes:
- the compound affects regulation of nervous system process, in Neocortex (PMID 7922598)

Compound: Methiothepin (MeSH D008719)
